Curated chemical-gene interactions, Comparative Toxicogenomics Database
Organism: Danio rerio

The compound results in increased expression of mRNA:
- cyp1a (PMID 28186253)

The compound results in increased expression of protein:
- cyp1a (PMID 29094189)

Interactions in context:
- the compound binds to and results in increased activity of AHR1A protein (PMID 28186253)
- the compound binds to and results in increased activity of AHR1B protein (PMID 28186253)
- the compound binds to and results in increased activity of AHR2 protein (PMID 28186253)

Effects on cell and tissue processes:
- [the compound affects larval development] which affects axis specification, in Body Regions (PMID 29094189)
- [the compound affects larval behavior] which affects chemosensory behavior (PMID 29094189)
- [the compound affects larval development] which affects circulatory system development, in Body Regions (PMID 29094189)
- the compound affects embryo development, in Embryo, Nonmammalian (PMID 29094189)
- [the compound affects larval development] which affects eye development, in Body Regions (PMID 29094189)
- the compound affects larval behavior (PMID 29094189)
- [the compound affects larval behavior] which affects optomotor response (PMID 29094189)
- the compound affects larval development, in Body Regions (PMID 29094189)
- the compound affects larval development, in Yolk Sac (PMID 29094189)
- the compound affects larval development, in Jaw (PMID 29094189)
- [the compound affects larval development] which affects pectoral fin development, in Body Regions (PMID 29094189)
- [the compound affects larval development] which affects pericardium development, in Body Regions (PMID 29094189)
- [the compound affects larval development] which affects thigmotaxis, in Body Regions (PMID 29094189)
- the compound affects regulation of embryonic development, in Embryo, Nonmammalian (PMID 28186253)

Compound: 5-nitroacenaphthene (MeSH C033999)
